Organism: Homo sapiens
Source: UniProt tissue, tissue

Members (26):
KRT79, KRT80, KRTAP10-1, KRTAP10-10, KRTAP10-11, KRTAP10-12, KRTAP10-2, KRTAP10-3, KRTAP10-4, KRTAP10-5, KRTAP10-6, KRTAP10-7, KRTAP10-8, KRTAP10-9, KRTAP12-1, KRTAP12-2, KRTAP12-3, KRTAP12-4, KRTAP5-11, KRTAP5-2, KRTAP5-3, KRTAP5-4, KRTAP5-5, KRTAP5-8, KRTAP5-9, LYG2

Category: Any other tissues